Operon: codBA
Species: Escherichia coli K-12 MG1655
Database: RegulonDB 14.5
Location: 354922-357454, forward strand
Promoter sequences: the transcription start is the capital letter

Genes in order:
1. codB (b0336): cytosine transporter
2. codA (b0337): cytosine/isoguanine deaminase

Transcription units:
- codB, codA, from promoter codBp (sigma70), start -38 from codB, sequence aaaaatatatttccccacgaaaacgattgctttttatcttcagatgaatagaatgcggcgGattttttgggtttcaaacag; activated by Nac; repressed by PurR-hypoxanthine. Strong evidence, PMID 1640834, 12700271.
